One subsystem of Bordbar2011_TissueSpecific-Myocyte_MetablicNetwork (BioModels MODEL1111070002), a genome-scale metabolic model of Homo sapiens: 7 reactions and 14 genes.

reaction | equation | compartment | EC | gene rule | PMID
isoleucine transaminase | 2-Oxoglutarate + L-Isoleucine ⇌ (S)-3-Methyl-2-oxopentanoate + L-Glutamate | cytoplasm | 2.6.1.42 | NM_005504.4 | -
isoleucine transaminase, mitochondrial | 2-Oxoglutarate + L-Isoleucine ⇌ (S)-3-Methyl-2-oxopentanoate + L-Glutamate | mitochondrion | 2.6.1.42 | NM_001190.2 | -
3-Methyl-2-oxobutanoate dehydrogenase, mitochondrial | (S)-3-Methyl-2-oxopentanoate + Coenzyme A + Nicotinamide adenine dinucleotide → 2-Methylbutanoyl-CoA + CO2 + Nicotinamide adenine dinucleotide - reduced | mitochondrion | - | ((NM_000709.2 and NM_183050.1) and NM_001918.1 and NM_000108.3) or ((NM_000056.2 and NM_000709.2) and NM_001918.1 and NM_000108.3) | -
acyl-CoA dehydrogenase, mitochondrial | 2-Methylbutanoyl-CoA + FAD ⇌ trans-2-Methylbut-2-enoyl-CoA + FADH2 | mitochondrion | - | NM_001609.2 | -
enoyl-CoA hydratase, mitochondrial | trans-2-Methylbut-2-enoyl-CoA + H2O ⇌ (S)-3-Hydroxy-2-methylbutyryl-CoA | mitochondrion | 4.2.1.17, 4.2.1.74 | (NM_000182.3 and NM_000183.1) or NM_004092.2 | -
3-hydroxyacyl-CoA dehydrogenase (2-Methylacetoacetyl-CoA), mitochondrial | (S)-3-Hydroxy-2-methylbutyryl-CoA + Nicotinamide adenine dinucleotide ⇌ 2-Methyl-3-acetoacetyl-CoA + H+ + Nicotinamide adenine dinucleotide - reduced | mitochondrion | - | NM_004493.2 or NM_001037811.2 | -
acetyl-CoA C-acetyltransferase, mitochondrial | 2-Methyl-3-acetoacetyl-CoA + Coenzyme A ⇌ Acetyl-CoA + Propanoyl-CoA (C3:0CoA) | mitochondrion | - | NM_000019.2 | -

Subsystem: Isoleucine degradation